Regulon: XylR regulon
Organism: Clostridium difficile 630
Source: RegPrecise 3
Regulator type: Transcription factor
Regulation mode: repressor
Size: 8 genes in 3 operons
Method: comparative genomics reconstruction; positions are relative to the first gene's start codon
Biological process: Xylose utilization
Effector: Xylose
Regulator family: ROK
Regulator locus tag: CD3066
Regulog: XylR - Clostridia-2

Regulated operons:
- xylR. Site: GTTAGTATATTAAACTAACTTAT at -123 (score 5.4). Genes: xylR (CD3066): Xylose repressor XylR, ROK family.
- xylB-xylA. Site: ATAAGTTAGTTTAATATACTAAC at -113 (score 5.4). Genes: xylB (CD3065): Xylulose kinase (EC 2.7.1.17); xylA (CD3064): Xylose isomerase (EC 5.3.1.5).
- xylS-CD3070-CD3069-CD3068-CD3067. Site: GTAAGTTAGTTTAATGTACAAAT at -127 (score 5.5). Genes: xylS (CD3071): Alpha-xylosidase; CD3070: Phosphotransferase system for xylose-containing disaccharide, EIIC component; CD3069: Phosphotransferase system for xylose-containing disaccharide, EIID component; CD3068: Phosphotransferase system for xylose-containing disaccharide, EIIB component; CD3067: Phosphotransferase system for xylose-containing disaccharide, EIIA component.
